Receptor: IL36R
Organism: Homo sapiens

Ligands in cell-cell communication lists:
- IL18 (Interleukin-18): listed by Qiao 2014